Aflatoxin biosynthesis in Staphylococcus aureus
Subsystem of Staphylococcus aureus N315 (BioModels MODEL2007150001), a genome-scale metabolic model of Staphylococcus aureus. It holds 1 reaction and 4 genes.
The model assigns no subsystems; reactions are grouped by the KEGG pathway of their KEGG reaction, so a group may be only a fragment of its pathway.

reaction | equation | compartment | EC | gene rule | PMID
Acetyl-CoA:carbon-dioxide ligase (ADP-forming) | ATP + Acetyl-CoA + HCO3- ⇌ ADP + Orthophosphate + Malonyl-CoA | cytosol | 6.4.1.2 | SA1357 or SA1434 or SA1522 or SA1523 | -

Genes: SA1357, SA1434, SA1522, SA1523